# Chromophore
Organism: Homo sapiens
Source: UniProt keyword, keyword

Members (15):
- AMBP, CRY1, CRY2, IGHA1, OPN1LW, OPN1MW, OPN1MW2, OPN1MW3, OPN1SW, OPN3, OPN4, OPN5, RGR, RHO, RRH